L-methionyl-L-alanyl-Protein (cpd36718) in ModelSEED biochemistry

formula C8H16N2O2RS, charge 1; SMILES *C(=O)[C@H](C)NC(=O)[C@@H]([NH3+])CCSC

Synonyms: Met-Ala(1+) residue; N-terminal L-methionyl-L-alanine residue; an N-terminal-L-methionyl-L-alanyl-[protein]; methionylalanyl(1+) residue

MetaCyc L-methionyl-L-alanyl-Protein; ChEBI 133398

Consumed in:
- H2O + L-methionyl-L-alanyl-Protein <=> L-Methionine + N-terminal-L-alanine (rxn43566)
- Acetyl-CoA + L-methionyl-L-alanyl-Protein <=> CoA + H+ (rxn47329)